naphtha
Homo sapiens, Comparative Toxicogenomics Database, MeSH C004544

Effects on cell and tissue processes:
- [fluroxypyr methylheptyl ester co-treated with polyethoxylated castor oil co-treated with dodecylbenzenesulfonic acid co-treated with naphtha] affects plasma membrane organization, in Caco-2 Cells (PMID 34417632)
- [fluroxypyr methylheptyl ester co-treated with polyethoxylated castor oil co-treated with dodecylbenzenesulfonic acid co-treated with naphtha] results in increased positive regulation of cell death, in Caco-2 Cells (PMID 34417632)
- naphtha results in increased positive regulation of cell death, in Caco-2 Cells (PMID 34417632)
